RNA-Containing-Adenosine (cpd37088) in ModelSEED biochemistry

formula C15H18N5O16P3R3, charge -3; SMILES *OP(=O)([O-])OC[C@H]1O[C@@H](n2cnc3c(N)ncnc32)[C@H](O)[C@@H]1OP(=O)([O-])OC[C@H]1O[C@@H](*)[C@H](O)[C@@H]1OP(=O)([O-])O*

Synonyms: an RNA with a 3'pp5'G cap; an [RNA] containing adenosine

MetaCyc RNA-Containing-Adenosine

Consumed in:
- H2O + RNA-Containing-Adenosine <=> H+ + 5Prime-OH-Terminated-RNAs + RNA-3prime-Adenosine-3prime-P (rxn41361, EC 3.1.27.4)
- RNA-Containing-Adenosine <=> 5Prime-OH-Terminated-RNAs + RNA-3-Adenosine-23-Cyclophosphate (rxn47219)